Text mining of the figure suggests these Homo sapiens genes: SRC, BAX, BAD, MTOR, ATG5

Caption: The functional categories of JNK in bladder cancer (BC) and the related biomolecules. JNK is downstream of Mitogen Activated Protein (MAP) kinase kinase kinase (MAPKKK) involved in tumorigenesis, cell proliferation, metastasis, chemoresistance, autophagy, metabolism, and immune escape.
Paper: Role of the JNK Pathway in Bladder Cancer. Eun Hye Lee, et al. Onco Targets Ther. 2022;15:963-971. PMC9462548, F1
Pathway figure: The JNK Pathway in Bladder Cancer
